Left side:
- 2-(9Z-octadecenoyl)-glycerol [2-oleoylglycerol]: CHEBI:73990; formula C21H40O4, charge 0; SMILES CCCCCCCC/C=C\CCCCCCCC(=O)OC(CO)CO
- dodecanoyl-CoA [lauroyl-CoA(4−)]: CHEBI:57375; formula C33H54N7O17P3S, charge -4; SMILES CCCCCCCCCCCC(=O)SCCNC(=O)CCNC(=O)[C@H](O)C(C)(C)COP(=O)([O-])OP(=O)([O-])OC[C@H]1O[C@@H](n2cnc3c(N)ncnc32)[C@H](O)[C@@H]1OP(=O)([O-])[O-]
Right side:
- 1-dodecanoyl-2-(9Z)-octadecenoyl-sn-glycerol [1-lauroyl-2-oleoyl-sn-glycerol]: CHEBI:75463; formula C33H62O5, charge 0; SMILES CCCCCCCC/C=C\CCCCCCCC(=O)O[C@@H](CO)COC(=O)CCCCCCCCCCC
- CoA [coenzyme A(4−)]: CHEBI:57287; formula C21H32N7O16P3S, charge -4; SMILES CC(C)(COP(=O)([O-])OP(=O)([O-])OC[C@H]1O[C@@H](n2cnc3c(N)ncnc32)[C@H](O)[C@@H]1OP(=O)([O-])[O-])[C@@H](O)C(=O)NCCC(=O)NCCS
Reaction SMILES (left to right): CCCCCCCC/C=C\CCCCCCCC(=O)OC(CO)CO.CCCCCCCCCCCC(=O)SCCNC(=O)CCNC(=O)[C@H](O)C(C)(C)COP(=O)([O-])OP(=O)([O-])OC[C@H]1O[C@@H](N2C=NC3=C2N=CN=C3N)[C@H](O)[C@@H]1OP(=O)([O-])[O-]>>CCCCCCCC/C=C\CCCCCCCC(=O)O[C@@H](CO)COC(=O)CCCCCCCCCCC.CC(C)(COP(=O)([O-])OP(=O)([O-])OC[C@H]1O[C@@H](N2C=NC3=C2N=CN=C3N)[C@H](O)[C@@H]1OP(=O)([O-])[O-])[C@@H](O)C(=O)NCCC(=O)NCCS
Status: approved, chemically balanced.

Literature: PMID:12077311

These participants make up RHEA:38063: 2-(9Z-octadecenoyl)-glycerol + dodecanoyl-CoA = 1-dodecanoyl-2-(9Z)-octadecenoyl-sn-glycerol + CoA
Gene Ontology function: GO:0003846 2-acylglycerol O-acyltransferase activity
Specific form of: a 2-acylglycerol + an acyl-CoA = a 1,2-diacyl-sn-glycerol + CoA (RHEA:32947)
